Text mining of the figure suggests these Homo sapiens genes: GAPDH, ATP5F1E, ATP5IF1, PRKCG, PRKCH, PARP8, PRKCA, ATP4B, SIAH1, UCP1, MT-ATP8, PARP4, PARP6, PARP3, PRKD3, MT-ATP6, PRKCZ, HIF3A, PRKCI, PARP10, PARP1, PARP2, PARP9, ARNT, PRKCE, PARP11, PARP12, ARNT2, PRKCQ, TNKS, TNKS2, HIF1A, PRKCD, PARP16, EPAS1, PARP15, TIPARP, PARP14, PRKCB

Caption: Fig. 4a. Glucose metabolism in euglycemia vs. hyperglycemia under normoxic conditions. Compared with euglycemia, hyperglycemia induces mitochondria-derived superoxide (O2−) and four glycolysis-related pathways (see –), including polyol, hexosamine, AGE, and PKC pathways, and excess cytosolic HIF. The left panel demonstrates normal aerobic respiration in a euglycemic condition. After glycolysis, the glucose metabolite, pyruvate, is produced. Pyruvate enters the mitochondria to generate ATP and water (H2O). The right panel demonstrates that hyperglycemia drives glycolysis to generate the four adverse side pathways noted above.(also see –) In the mean time, driven by the hyperglycemia, the ETC is obstructed in coenzyme Q by an abnormally high mitochondrial membrane potential and generates superoxide (O2−), which may activate PARP, a DNA repair enzyme which needs GAPDH as a cofactor and is only found in the nucleus. This gives rise to the decrease of cytosol GAPDH and further exacerbates of the four glycolysis-associated pathways induced by hyperglycemia. The mechanism underlying the movement of GAPDH from the cytosol to the nucleus under high glucose conditions involves the E3 Ub ligase siah-1, which facilitates hyperglycemia-induced GAPDH nuclear translocation via formation of a complex with GAPDH. Furthermore, because hyperglycemic AGEs, PKC, and mitochondrial ROS may give rise to the over expression and decreased degradation of HIF, the excess HIF proteins may switch pyruvate metabolism from transformation through the TCA cycle and oxidative phosphorylation in the ETC to conversion to lactate in the cytoplasm (also see for more details). Remarkablly, PKC can be also activated through hyperglycemic polyol pathway () and hyperglycemic hexosamine pathway (). The cell may defend against superoxide using the mitochondrial isoform of superoxide dismutase (Mn-SOD). This enzyme degrades the oxygen free radical to hydrogen peroxide, which is then converted to H2O and O2 by other enzymes.Fig. 4b. Glucose metabolism in euglycemia vs. hyperglycemia under hypoxic conditions. In euglycemia, HIF pathway is turn on by hypoxia-activated HIF. Under hyperglycemic conditions, the HIF pathway is enhanced by hyperglycemia-induced AGE and PKC pathways. The left panel indicates the HIF is activated and induces two aspects of the cellular responses, including switching glucose metabolism and turning on HIF pathway. Cytosolic HIF switches glucose metabolism from aerobic respiration to fermentation, the end product of which is lactate. The HIF pathway activated by hypoxia-activated HIF may induce a range of deleterious effects. However, when hypoxia coincides with hyperglycemia (right panel), which results in the formation AGEs and activation of PKC during glycolysis, HIF pathway is further enhanced by hyperglycemia. Remarkablly, PKC can be also activated through hyperglycemic polyol pathway () and hyperglycemic hexosamine pathway (). Furthermore, in adaptation of lower efficiency of ATP generation from fermentation, the activations of some HIF-inducible genes in HIF pathway may increase glucose uptake and up-regulate glycolysis pathway (also see ). Therefore, in hyperglycemic, hypoxic conditions HIF pathway may further deteriorate the four glycolysis-associated pathways.
Paper: DIETARY HYPERGLYCEMIA, GLYCEMIC INDEX AND METABOLIC RETINAL DISEASES. Chung-Jung Chiu, et al. Prog Retin Eye Res. ;30(1):18-53. PMC4005015, F4a
Pathway figure: DIETARY HYPERGLYCEMIA, GLYCEMIC INDEX AND METABOLIC RETINAL DISEASES
